MNXR206758: reaction in the MetaNetX namespace

Reaction: 18E-20-oxo-20-CoA-LTE4 (MNXM1560431) + 5 H(+) (MNXM1) + H2O (WATER) = 18(R)-Hydroxy-20-oxo-20-CoA-LTE4 (MNXM734409)
Mass and charge balanced.
Compounds:
- 18E-20-oxo-20-CoA-LTE4 (MNXM1560431; vmhM:CE6191), C44H62N8O22P3S2, charge -5, SMILES CC(C)(COP(=O)(O)OP(=O)(O)OC[C@H]1O[C@@H](N2C=NC3=C(N)N=CN=C32)[C@@H](O)[C@H]1OP(=O)([O-])O)C(O)C([O-])=NCCC([O-])=NCCSC(=O)/C=C/CC/C=C\C/C=C\C=C\C=C\[C@@H](SC[C@@H](N)C(=O)[O-])[C@@H](O)CCCC(=O)[O-]
- H(+) (MNXM1; mnx:PROTON), H, charge 1, SMILES [H+]
- H2O (WATER; mnx:WATER), H2O, charge 0, SMILES [H]O[H]
- 18(R)-Hydroxy-20-oxo-20-CoA-LTE4 (MNXM734409; hmdb:HMDB0012605), C44H69N8O23P3S2, charge 0, SMILES CC(C)(COP(=O)(O)OP(=O)(O)OCC1OC(N2C=NC3=C2N=CN=C3N)C(O)C1OP(=O)(O)O)C(O)C(=O)NCCC(=O)NCCSC(=O)CC(O)CCC=CCC=CC=CC=CC(SCC(N)C(=O)O)C(O)CCCC(=O)O

The same reaction in each source database:
- VMH RE3578X: Water + 18E-20-oxo-20-CoA-LTE4 => 18(R)-hydroxy-20-oxo-20-CoA-LTE4
